Organism: Homo sapiens
Source: PhosphoSitePlus regulatory sites

Modified sites with a known effect (24):
- S5 phosphorylation: ___MSTRsVSSSSYR | process: cell motility, altered | PMID 19291697
- S7 phosphorylation: _MSTRSVsSSSYRRM | domain Filament_head | process: cell motility, altered | PMID 19291697
- S8 phosphorylation: MSTRSVSsSSYRRMF | domain Filament_head | process: cell motility, altered | PMID 19291697
- S9 phosphorylation: STRSVSSsSYRRMFG | domain Filament_head | process: cell motility, altered | PMID 19291697
- S10 phosphorylation: TRSVSSSsYRRMFGG | domain Filament_head | process: cell motility, altered | PMID 19291697
- S26 phosphorylation: GTASRPSsSRSYVTT | domain Filament_head | function: molecular association, regulation | process: cytoskeletal reorganization | protein binding: Vimentin (disrupted) | PMID 11895474
- S34 phosphorylation: SRSYVTTsTRTYSLG | domain Filament_head | function: activity, induced | process: carcinogenesis, induced; cell motility, induced; cytoskeletal reorganization; transcription, altered | note: Regulates VIF dynamics | PMID 33525953
- S39 phosphorylation: TTSTRTYsLGSALRP | domain Filament_head | function: activity, induced; protein degradation; protein stabilization; molecular association, regulation; phosphorylation | process: carcinogenesis, induced; carcinogenesis, inhibited; carcinogenesis, altered; cell motility, induced; cell motility, altered; cytoskeletal reorganization; transcription, altered | protein binding: Vimentin (disrupted) | note: RNF208 targets Ser39 phosphorylation inducing polyubiquitination-mediated degradation, and suppressing metastasis.; Regulates VIF dynamics | PMID 11895474; 14762106; 19291697; 20856200; 31862882; 33525953
- S51 phosphorylation: LRPSTSRsLYASSPG | domain Filament_head | function: molecular association, regulation | process: cytoskeletal reorganization | protein binding: Vimentin (disrupted) | PMID 11895474
- S55 phosphorylation: TSRSLYAsSPGGVYA | domain Filament_head | function: protein stabilization; molecular association, regulation | process: cytoskeletal reorganization | protein binding: IDE (induced) | note: intermediate filament disassembly | PMID 19584300; 32855235
- S55 O-GlcNAc: TSRSLYAsSPGGVYA | domain Filament_head | function: intracellular localization | note: in the hyperphosphorylated head domain of vimentin | PMID 17507370
- S56 phosphorylation: SRSLYASsPGGVYAT | domain Filament_head | function: activity, induced; protein degradation; molecular association, regulation; ubiquitination; intracellular localization; phosphorylation | process: cell cycle regulation; carcinogenesis, induced; carcinogenesis, inhibited; cell motility, induced; transcription, altered; endocytosis, induced; exocytosis, induced; cytoskeletal reorganization | protein binding: GOLM1 (disrupted); Vimentin (disrupted); Cas-L (disrupted); SERT (induced); CDK1 (induced) | note: inhibits symmetric cell division and induces multinucleation | PMID 16990256; 16997882; 19270731; 21465480; 26369929; 27603133; 30267961; 31931758; 33525953; 36231009; 37564210; 37979166
- S66 phosphorylation: GVYATRSsAVRLRSS | domain Filament_head | function: molecular association, regulation | process: cytoskeletal reorganization | protein binding: Vimentin (disrupted) | PMID 11895474
- S72 phosphorylation: SSAVRLRsSVPGVRL | domain Filament_head | function: activity, induced | process: carcinogenesis, induced; autophagy, induced; cell motility, induced; cytoskeletal reorganization; cell motility, inhibited | PMID 23737341; 25908861; 28117759; 31931758; 37852321; 38078507
- S73 phosphorylation: SAVRLRSsVPGVRLL | domain Filament_head | function: molecular association, regulation; phosphorylation | process: cytoskeletal reorganization | protein binding: Vimentin (disrupted) | note: increases phosphorylation of S5, S7, S8, S9, S10 | PMID 11895474; 14762106
- S83 phosphorylation: GVRLLQDsVDFSLAD | domain Filament_head | function: protein stabilization; molecular association, regulation | process: carcinogenesis, induced; carcinogenesis, inhibited; cell growth, inhibited; cell motility, induced; cell growth, induced; cell motility, altered; cell motility, inhibited | protein binding: CDK1 (induced) | PMID 18056432; 27603133; 32855235; 33963314; 38459513
- K97 ubiquitylation: DAINTEFkNTRTNEK | domain Filament_head | function: protein degradation | process: carcinogenesis, inhibited; cell motility, inhibited | note: inhibits NPC metastasis in vivo; RNF208 targets Ser39 phosphorylation inducing polyubiquitination-mediated degradation, and suppressing metastasis. | PMID 31862882; 38191501
- K104 acetylation: KNTRTNEkVELQELN | domain Filament | function: protein stabilization; intracellular localization | process: carcinogenesis, induced | note: K104Ac and NLRP1 promote LUAD progression | PMID 37424170
- K120 acetylation: RFANYIDkVRFLEQQ | domain Filament | process: carcinogenesis, induced; cell motility, induced | note: EMT in HCC | PMID 30659753; 30662803
- T327 phosphorylation: RRQVQSLtCEVDALK | domain Filament | process: carcinogenesis, induced; cell motility, induced; cell growth, induced | PMID 33963314
- S339 phosphorylation: ALKGTNEsLERQMRE | domain Filament | function: molecular association, regulation; intracellular localization | process: carcinogenesis, induced; cell motility, induced; cell growth, induced; transcription, induced | protein binding: SMAD2 (induced); SMAD3 (induced) | PMID 33963314
- S412 phosphorylation: EGEESRIsLPLPNFS | function: protein stabilization | PMID 36393840
- K439 sumoylation: PLVDTHSkRTLLIKT | process: cell motility, induced; cytoskeletal reorganization; cell growth, altered | note: increases its solubility | PMID 32047143
- K445 sumoylation: SKRTLLIkTVETRDG | process: cell motility, induced; cytoskeletal reorganization; cell growth, altered | note: increases its solubility | PMID 32047143

Protein: VIM (vimentin)
Protein type: Cytoskeletal; Motility/polarity/chemotaxis
UniProt: P08670
